MNXR147433: CDP-diacylglycerol:sn-glycerol-3-phosphate 3-phosphatidyltransferase

Reaction: CMP (MNXM1103302) + H(+) (MNXM1) + Phosphatidylglycerophosphate (MNXM740943) = sn-glycerol 3-phosphate (MNXM66) + CDP-diacylglycerol (MNXM732256)
Mass and charge balanced.
Compounds:
- CMP (MNXM1103302; chebi:60377), C9H12N3O8P, charge -2, SMILES NC1=NC(=O)N([C@@H]2O[C@H](COP(=O)([O-])[O-])[C@@H](O)[C@H]2O)C=C1
- H(+) (MNXM1; mnx:PROTON), H, charge 1, SMILES [H+]
- Phosphatidylglycerophosphate (MNXM740943; seedM:cpd11454), C8H11O13P2*2, charge -3, SMILES [*]C(=O)OC[C@H](COP(=O)([O-])OC[C@@H](O)COP(=O)([O-])[O-])OC([*])=O
- sn-glycerol 3-phosphate (MNXM66; chebi:57597), C3H7O6P, charge -2, SMILES O=P([O-])([O-])OC[C@H](O)CO
- CDP-diacylglycerol (MNXM732256; seedM:cpd11427), C14H17N3O15P2*2, charge -2, SMILES [*]C(=O)OC[C@H](COP(=O)([O-])OP(=O)([O-])OC[C@H]1O[C@@H](N2C=CC(N)=NC2=O)[C@H](O)[C@@H]1O)OC([*])=O
EC numbers: 2.7.8.5 (CDP-diacylglycerol--glycerol-3-phosphate 1-phosphatidyltransferase)

The same reaction in each source database:
- ModelSEED rxn06045 (CDP-diacylglycerol:sn-glycerol-3-phosphate 3-phosphatidyltransferase; CDPdiacylglycerol:sn-glycerol-3-phosphate 3-phosphatidyltransferase; R01801; cdp-diacylglycerol--glycerol-3-phosphate 3-phosphatidyltransferase): Glycerol-3-phosphate + CDP-diacylglycerol = CMP + H+ + Phosphatidylglycerophosphate
